Organism: Homo sapiens
Assembly: Homotetramer

Components:
beta-D-fructofuranose 1,6-bisphosphate (CHEBI:28013)
PKM (Pyruvate kinase PKM, UniProt P14618-1), 4 copies

Disease: Enhances sustained cell proliferation resulting in tumour growth.
EC: 2.7.1.40
PDB structures: 3srh, 3bjt, 4jpg, 4fxf, 4b2d, 3srd, 3gqy, 3gr4, 3bjf, 3u2z, 3me3, 3h6o, 1t5a
Evidence: physical interaction evidence used in manual assertion (ECO:0000353); intact:EBI-9351780
References: PMID 24508027, PMID 23576436

Complex: PKM2 pyruvate kinase complex (tetramer)
Complex Portal accession: CPX-3058
Also called: KPYM pyruvate kinase complex

A pyruvate kinase that catalyzes the phosphotransfer reaction between phosphoenolpyruvate (PEP, CHEBI:18021) and ADP (CHEBI:16761), producing pyruvate (CHEBI:15361) and ATP (CHEBI:15422), the final step in glycolysis. Beta-d-fructofuranose 1,6-bisphosphate (FBP) is the allosteric activator required for tetramerization of PKM2 (Lys-433 is critical). PKM2 is the predominant pyruvate kinase in fetal tissues, which is replaced by PKR (P30613-1) in red blood cells, PKL (P30613-2) in the liver, and PKM1 (P14618-2) in skeletal muscle, heart, and brain in adults. PKM2 remains the dominant M isoform in most adult tissues, and is the major pyruvate kinase in proliferating and cancer cells. Certain allosteric affectors stabilise the tetrameric state and promote tumorigenesis: e.g. non-phosphorylated MUC1-C (P15941) and death-associated protein kinase (DAPK, P53355).

Properties: Beta-d-fructofuranose 1,6-bisphosphate (FBP, CHEBI:28013) is the allosteric activator required for tetramerization of PKM2. Can be replaced by other allosteric molecules that promote tumour growth.

Gene Ontology: pyruvate kinase activity (GO:0004743); glycolytic process (GO:0006096); PKM2 pyruvate kinase complex (GO:1990361)